# HBQ1
Organism: Homo sapiens
Identifier: P09105
Protein name: Hemoglobin subunit theta-1

Regulation collected from pathway and interaction resources:
- ESR1 (Estrogen receptor) regulates transcription of HBQ1 [HTRIdb; PMID 18414489]
- STAT6 (Signal transducer and activator of transcription 6) regulates transcription of HBQ1 [PAZAR; PMID 21828071]
- Binding partners, no direction known: AHCYL1 [HuRI, IntAct; PMID 32296183]; HBD [HuRI, IntAct; PMID 25416956, 32296183]; RFESD [HuRI, IntAct; PMID 25416956, 31515488, 32296183]

Intercellular roles and location: intracellular